Automatic matches of the figure's words to Homo sapiens gene names (unchecked): PAM, LRIT1, SHCBP1, AVPR2, SARDH, SDHB, SORD, SDS, CAD, DFFB, ACOD1

Caption: Lignan synthesis and regulation. The text on the green background represents the phenylpropanoid biosynthesis pathway. The text on the blue background represents the lignan biosynthetic pathway
Paper: Unveiling the Power of Flax Lignans: From Plant Biosynthesis to Human Health Benefits. Zhan Gao, et al. Nutrients. 2024 Oct;16(20). PMC11510306, F2
Pathway figure: Lignan synthesis and regulation
